BCO2 (Homo sapiens): relations recorded in HumanCyc
These relations were computed from reaction records, so a cited paper may support only one of the underlying steps.

BCO2 controls consumption of beta-carotene [PMID 11278918, 21106934, 24106281].
BCO2 controls production of 10'-apo-beta-carotenal [PMID 11278918, 21106934, 24106281]; beta-ionone [PMID 11278918, 21106934, 24106281].